Organism: Homo sapiens

Ligands in cell-cell communication lists:
- KITLG (Kit ligand): listed by Cellinker (via LIANA), LIANA consensus, NicheNet v2
- NTM (Neurotrimin): listed by Cellinker (via LIANA), NicheNet v2

Receptor: LRRN3
Protein name: Leucine-rich repeat neuronal protein 3